Automatic matches of the figure's words to Homo sapiens gene names (unchecked): ESR2, MTOR, STAT3, LEPR, ADIPOR1, ADIPOR2

Caption: Molecular and genetic modifications in obesity risk to BC development. Molecular pathway changes in obesity, including increased insulin levels and development of insulin resistance, inducing the synthesis of insulin growth factors I and II (IGF-I, IGF-II), inflammation reactions, and their imbalanced levels of adipokines and cytokines and expression of leptin receptor LEPR and adiponectin receptor ADIPOR1-2. The high aromatization reactions in the fat tissues lead to the high production of estrogen hormone. High levels of cholesterol synthesis are regulated by transcription faction sterol regulated element binding protein-2 (SERP-2, SERP-1). Downstream activation of molecular changes such as Janus kinase/signal transducer and activator of transcription 3 (JAK/STAT3), mitogen-activated protein kinase (MAPK), and phosphatidylinositol 3-kinase/v-Akt murine thymoma viral oncogene homolog/mammalian target of rapamycin (PI3K/Akt/mTOR occur. The molecular changes induce epigenetic alterations and single nucleotide polymorphism (SNP) risk. All these biological modifications induce BC development. The illustration was created with BioRender.com, Toronto, Canda.
Paper: The Molecular and Genetic Interactions between Obesity and Breast Cancer Risk. Ghada M. A. Ajabnoor. Medicina (Kaunas). 2023 Jul;59(7):1338. PMC10384495, F2
Pathway figure: Molecular and Genetic Interactions between Obesity and Breast Cancer Risk
